Organism: Homo sapiens
Category: Drug Action

Summary:
Gallium nitrate also known as Ganite, is a nitrate salt of gallium cation used to treat cancer-related hypercalcemia. It is commonly administered intravenously and produces a hypocalcemic effect. Gallium nitrate is transported into the cell by transferrin complexes and once it accumulates within the cell it acts to inhibit ribonucleoside diphosphate reductase and v-type proton ATPase. By inhibiting ribonucleoside diphosphate reductase it halts the proliferation of cancer cells causing hypercalcemic effects. Through inhibition of v-type proton ATPase it alters some properties of the bone matrix causing more crystallization and decreasing acid secretion of osteoclasts reducing bone resorption.

Proteins:
Transferrin receptor protein 1 (TFRC, P02786); Ribonucleoside-diphosphate reductase; V-type proton ATPase subunit B

Genes in the diagram:
RRM1, ATP6V1B1

Compounds and other labels in the diagram:
Adenosine diphosphate; Adenosine triphosphate; Calcium; diphosphate; Gallium nitrate; Hydrogen; Phosphate; Proliferation

References:
PMID 8227174, PMID 12776254, PMID 15651176, PMID 8638121, PMID 15498486, PMID 17101778, PMID 11438682, PMID 16179610, PMID 9819414, PMID 17994011, PMID 14702039, PMID 6090955, PMID 6094009, PMID 9358047

Pathway: Gallium Nitrate Action Pathway (SMP0126702)